iRM23NL: Genome-scale metabolic model of Rothia mucilaginosa DSM20746 (BioModels MODEL2310240001): Pentose and glucuronate interconversions
Organism: Rothia mucilaginosa ATCC 25296
2 reactions and 2 genes.

1. UTP-glucose-1-phosphate uridylyltransferase (irreversible), EC 2.7.7.64, 2.7.7.9
   D-Glucose 1-phosphate + H+ + UTP -> Diphosphate + UDPglucose  (cytosol)
   Genes: galU [ROTMU0001_RS04950]

2. Ribulose 5-phosphate 3-epimerase, EC 5.1.3.1
   D-Ribulose 5-phosphate <-> D-Xylulose 5-phosphate  (cytosol)
   Genes: rpe [ROTMU0001_RS00100]